Organism: Homo sapiens
Source: iPTMnet

Substrates (phosphorylation sites) (1):
- WNK1 (WNK lysine deficient protein kinase 1): S382 (neXtProt); S382 (SIGNOR); PMID 22032326

Enzyme: WNK2 (WNK lysine deficient protein kinase 2)
